SUZ12: pathway-derived functional interactions
Reactome functional interaction network. Organism: Homo sapiens.

- SUZ12 acts on [catalysis, same complex, shared input] H3-3A, H3C1, H3C15, H4C1.
- SUZ12 acts on [expression control, shared input] PAX6.
- SUZ12 acts on [expression control] ARX, ASCL1, BHLHE41, BUB3, CBX8, CDKN2A, CDKN2C, CDX2, CRLF1, DLX1, DLX2, DLX4, DLX5, EN1, EN2, EOMES, ESX1, FEZF1, FEZF2, FOXA1, FOXA2, FOXC1, FOXC2, FOXD3, FOXE1, FOXF1, FOXG1, FOXJ1, FOXL2, GATA2, GATA3, GATA4, GATA6, GFI1, GSC, HAND1, HELT, HLX, HMX1, HMX2, HNF1B, HOXA2, HOXA3, HOXA7, HOXB13, HOXB3, HOXB4, HOXB8, HOXC10, HOXC8, HOXD8, HOXD9, HSF4, IGF2, IRX1, IRX3, IRX4, LBX1, LHX9, MAFB, MNX1, MSX1, MSX2, NEUROG3, NFIC, NFIX, NKX2-1, NKX2-2, NKX2-5, NKX2-6, NKX3-2, NKX6-1, NR2E1, NR2F1, NR2F2, OLIG2, OLIG3, OSR1, OSR2, OTP, PAX5, PCGF1, PHOX2B, PITX2, POU3F2, POU3F3, POU4F1, PRDM12, PRDM13, PRDM6, PRRX1, PTHLH, SAMD11, SATB2, SHH, SHOX2, SIM2, SIX1, SIX2, SKOR1, SOX1, SOX14, TAL1, TBX1, TBX15, TBX2, TBX20, TBX3, TFAP2A, VAX1, VAX2, VSX2, WNT1, WNT10B, WT1, ZFHX3.
- SUZ12 is acted on by [activation, same complex] HDAC3, NCOR1.
- SUZ12 is acted on by [activation] GPS2, HOXA1, NCOR2, TBL1X, TBL1XR1.
- SUZ12 is acted on by [catalysis, shared input] ASH2L, DPY30, KDM6A, KMT2C, KMT2D, NCOA6, PAGR1, PAXIP1, RBBP5, WDR5.
- SUZ12 is acted on by [catalysis] PIAS2.
- SUZ12 is functionally linked, without direction, to [predicted, same complex] HDAC1.
- SUZ12 is functionally linked, without direction, to [same complex, shared input] CBX1, DAXX, DNMT1, DNMT3A, DNMT3B, E2F6, EED, EPC1, EZH2, PML, RBBP4, RBBP7, TFDP1.
- SUZ12 is functionally linked, without direction, to [same complex] AEBP2, AJUBA, CTCF, JARID2, MTF2, PCGF2, PHF1, PHF19, RARA, RARB, RARG, RXRA, YY1.
- SUZ12 is functionally linked, without direction, to [shared input] CREBBP, EP300, NCOA3, POLR2A, POLR2B, POLR2C, POLR2D, POLR2E, POLR2F, POLR2G, POLR2H, POLR2I, POLR2J, POLR2K, POLR2L, SUMO1, UBE2I.
- SUZ12 is inhibited by (-) [inhibition] TRIM28.